S-adenosyl-L-methionine:dTDP-4-amino-2,3,4,6-tetradeoxy-D-glucose N,N-dimethyltransferase
KEGG reaction R08932

Equation:
dTDP-4-amino-2,3,4,6-tetradeoxy-D-glucose + 2 S-Adenosyl-L-methionine <=> dTDP-D-forosamine + 2 S-Adenosyl-L-homocysteine

Compounds:
  S-Adenosyl-L-methionine (C00019, C15H22N6O5S)
  S-Adenosyl-L-homocysteine (C00021, C14H20N6O5S)
  dTDP-4-amino-2,3,4,6-tetradeoxy-D-glucose (C18033, C16H27N3O12P2)
  dTDP-D-forosamine (C18034, C18H31N3O12P2)

Substrate-product pairs:
  S-Adenosyl-L-methionine / S-Adenosyl-L-homocysteine (RC00003)
  dTDP-4-amino-2,3,4,6-tetradeoxy-D-glucose / dTDP-D-forosamine (RC01515)

Pathways:
  Polyketide sugar unit biosynthesis (map00523)
  Metabolic pathways (map01100)
  Biosynthesis of secondary metabolites (map01110)
  Biosynthesis of nucleotide sugars (map01250)

Modules:
  dTDP-D-forosamine biosynthesis (M00802)

Enzymes:
  dTDP-4-amino-2,3,4,6-tetradeoxy-D-glucose N,N-dimethyltransferase (EC 2.1.1.324)

Orthologs:
  dTDP-4-amino-2,3,4,6-tetradeoxy-D-glucose N,N-dimethyltransferase (spnS, K13330)

Comment:
  two-step reaction (see R11452+R11453)

Cross-references:
  RHEA: 49151
